A KEGG ortholog group

[Reactions catalysed]
* Urea <=> Cyanamide + H2O (R00778)

[Pathways]
* Atrazine degradation (map00791)
* Microbial metabolism in diverse environments (map01120)

[Functional classification]
* Enzymes > 4. Lyases > 4.2  Carbon-oxygen lyases > 4.2.1  Hydro-lyases > 4.2.1.69  this ortholog

Name of this ortholog: cyanamide hydratase
KEGG ortholog K06035
Symbol: DDI2_3
EC: 4.2.1.69

[Genes in model organisms]
* Saccharomyces cerevisiae (budding yeast): DDI3, DDI2

[Cross-references]
* GO: 0018820

[References]
* Li J et al. Two duplicated genes DDI2 and DDI3 in budding yeast encode a cyanamide hydratase and are induced by cyanamide. J Biol Chem 290:12664-75 (2015) doi:10.1074/jbc.M115.645408
